Automatic matches of the figure's words to Homo sapiens gene names (unchecked): DVL2, CTNNB1, RPSA, LRP1, PTPRA, MVP, WNT1, WNT2, WNT2B, WNT3, WNT3A, WNT4, WNT6, WNT7A, WNT7B, WNT8A, WNT8B, WNT9A, WNT9B, WNT10A, WNT10B, WNT11, WNT16, WNT5A, WNT5B, FZD1, FZD10, FZD2, FZD3, FZD4, FZD5, FZD6, FZD7, FZD8, FZD9, CSNK1A1, KRT1, CSNK1A1L, AXIN1, AXIN2, GSK3A, GSK3B, HNF4A

Caption: Model of UL8-mediated stabilization of β-catenin signaling pathway. The right side of the model represents components of the Wnt/Frizzled-mediated activation of β-catenin. In the off state, β-catenin is localized in the cytoplasm bound to a multiprotein proteasomal destruction complex (Axin, APC) that promotes GSK3β-and casein kinase 1 (CK1)-mediated β-catenin phosphorylation and degradation. In the on state, the destruction complex is disrupted in a Dishevelled (DVL)-mediated way upon Wnt binding to the Frizzled/LPR, and β-catenin can translocate into the nucleus. Activation of UL8 by secreted UL7, UL8 itself, or a currently unknown factor bypasses Wnt receptor activation of β-catenin signaling through recruitment of β-catenin and DVL2 to the plasma membrane promoting endocytic uptake, β-catenin stabilization, and transcriptional activation. This figure was created using BioRender.
Paper: HCMV UL8 interaction with β-catenin and DVL2 regulates viral reactivation in CD34+ hematopoietic progenitor cells. Aaron Dirck, et al. J Virol. 2023 Oct;97(10):e01241-23. PMC10617580, F6
Pathway figure: UL8-mediated stabilization of Beta-catenin signaling pathway
